Possible Homo sapiens genes, matched automatically to the figure's text: MSX2, GGPS1, CTSL, NLN, SLC26A4, PTGDS

Caption: Biosynthetic pathway of natural carotenoids. In this figure, the illuminated spots display the colours of various substances. Specifically, the carotenoids belonging to C30 and C50 categories are denoted in blue. The main biosynthetic pathways are divided into α and β pathways, which are distinctly colour‐coded as green and orange, respectively. The dashed arrow indicates that multiple reactions occur within that particular step. Crucial precursors in the biosynthesis process are emphasized with black boxes. MEP, 2‐C‐methyl‐derythritol‐4‐phosphate pathway; MVA, mevalonate pathways; FPP, farnesyl pyrophosphate; GGPP, geranylgeranyl diphosphate; GGPPS, GGPP synthase; PSY, phytoene synthase; PDS, phytoene desaturase; ZDS, ξ‐carotene desaturase; CRTISO, carotenoid isomerase; LCYB, lycopene β‐cyclase; LYCE, lycopene ε‐cyclase; CHYB, β‐carotene hydroxylase; CHYE, ε‐carotene hydroxylase; ZEP, zeaxanthin epoxidase; VDE, violaxanthin de‐epoxidase (DellaPenna and Pogson, 2006)
Paper: Natural pigments derived from plants and microorganisms: classification, biosynthesis, and applications. Qian Tang, et al. Plant Biotechnol J. 2025 Feb;23(2). PMC11772333, F4
Pathway figure: Biosynthetic pathway of natural carotenoids
